Hydrogen sulfide biosynthesis in Salmonella gallinarum (strain 287/91 / NCTC 13346)

Class: Sulfur metabolism

Sub-pathway: sulfite from sulfate
Step 1 of 3: Sulfate adenylyltransferase subunit 2, gene cysD (SG2838), UniProt B5RDQ8, EC 2.7.7.4
  sulfate + ATP + H(+) = adenosine 5'-phosphosulfate + diphosphate [RHEA:18133]
  Evidence for the pathway: by sequence model
Step 1 of 3: Sulfate adenylyltransferase subunit 1, gene cysN (SG2837), UniProt B5RDQ7, EC 2.7.7.4
  sulfate + ATP + H(+) = adenosine 5'-phosphosulfate + diphosphate [RHEA:18133]
  Evidence for the pathway: by sequence model
Step 2 of 3: Adenylyl-sulfate kinase, gene cysC (SG2836), UniProt B5RDQ6, EC 2.7.1.25
  adenosine 5'-phosphosulfate + ATP = 3'-phosphoadenylyl sulfate + ADP + H(+) [RHEA:24152]
  Function: Catalyzes the synthesis of activated sulfate.
  Evidence for the pathway: by sequence model
Step 3 of 3: Phosphoadenosine 5'-phosphosulfate reductase, gene cysH (SG2849), UniProt B5RDR9, EC 1.8.4.8
  [thioredoxin]-disulfide + sulfite + adenosine 3',5'-bisphosphate + 2 H(+) = [thioredoxin]-dithiol + 3'-phosphoadenylyl sulfate [RHEA:11724]
  Location: Cytoplasm
  Function: Catalyzes the formation of sulfite from phosphoadenosine 5'-phosphosulfate (PAPS) using thioredoxin as an electron donor.
  Evidence for the pathway: by sequence model

Sub-pathway: hydrogen sulfide from sulfite (NADPH route)
Step 1 of 1: Sulfite reductase [NADPH] hemoprotein beta-component, gene cysI (SG2850), UniProt B5RDS0, EC 1.8.1.2
  hydrogen sulfide + 3 NADP(+) + 3 H2O = sulfite + 3 NADPH + 4 H(+) [RHEA:13801]
  Cofactors: siroheme, [4Fe-4S] cluster
  Evidence for the pathway: by sequence model
